Curated chemical-gene interactions, Comparative Toxicogenomics Database
Organism: Rattus norvegicus

The compound results in decreased expression of mRNA:
- Ccnd1, Ctnnb1, Myc, Pcna (PMID 29331760)

Effects on cell and tissue processes:
- the compound results in increased positive regulation of apoptotic process (PMID 29331760)
- [the compound affects regulation of cholesterol metabolic process] which results in decreased abundance of Cholesterol, in Plasma (PMID 29331760)
- [the compound affects regulation of glucose metabolic process] which results in decreased abundance of Blood Glucose, in Blood (PMID 29331760)
- [the compound affects regulation of triglyceride metabolic process] which results in decreased abundance of Triglycerides, in Plasma (PMID 29331760)

Compound: inotodiol (MeSH C517091)
